MNXR110610: R06882

Reaction: 4,5-Bisphenol-o-quinone = 5-hydroxybisphenol A
Not balanced or not checked.

The same reaction in each source database:
- KEGG R06882: 5-Hydroxybisphenol A <=> 4,5-Bisphenol-o-quinone
- ModelSEED rxn04691 (R06882): BPAcatechol = 2 H+ + BPAquinone
